PHF6 (Homo sapiens): relations recorded in Comparative Toxicogenomics Database
Pathway Commons computed the links between genes from records about chemicals. Many just mean that two genes share a chemical or a treatment in the cited papers.

PHF6 has its expression controlled by FGF2 [PMID 37664457]; NOG [PMID 27188386].
PHF6 has its state changed by AQP7 [PMID 11972053, 32406909]; AQP9 [PMID 11972053, 19341753, 32406909]; AS3MT [PMID 28537708, 32406909]; CTSL [PMID 23968587, 32406909]; GSTO1 [PMID 16930657, 32406909]; OGA; PNP [PMID 12928150, 19248796, 32406909]; SLCO1B1 [PMID 16479312, 32406909].
PHF6 is affected by (-)-demecolcine [PMID 23649840]; 17beta-hydroxy-5alpha-androstan-3-one [PMID 29581250]; FR900359 [PMID 37730182]; N(alpha)-methyl-L-tryptophan [PMID 31054353]; Resveratrol [PMID 23557933]; Vincristine [PMID 23649840]; aflatoxin B1 [PMID 30157460]; all-trans-retinoic acid [PMID 33167477]; arsenite(3-) [PMID 32406909]; benzo[a]pyrene [PMID 27901495]; bisphenol A [PMID 37567409]; cadmium dichloride [PMID 26472689]; caffeine [PMID 35688186]; copper(II) sulfate [PMID 19549813]; cyclosporin A [PMID 25562108]; dicrotophos [PMID 28302478]; diethylstilbestrol [PMID 36621641]; dimethyl sulfoxide [PMID 24834073]; dorsomorphin [PMID 27188386]; enzyme inhibitor [PMID 23301498]; hydrogen peroxide [PMID 18951874]; ivermectin [PMID 32959892]; ketoconazole [PMID 36621641]; methotrexate [PMID 24449571]; paracetamol [PMID 22230336].
PHF6 is affected by perfluorooctane-1-sulfonic acid [PMID 27153767]; ribonucleotide; silicon dioxide [PMID 34973136]; trichostatin A [PMID 24935251, 27188386]; urethane [PMID 28818685]; valproic acid [PMID 23179753, 27188386, 28001369]; vorinostat [PMID 27188386].
PHF6 is in a complex with G3BP1.